Class: enzyme

Ligands:
1. compound R-16 [PMID: 21967808] (inhibitor, inhibition; human; PMID 21967808)

Target: sugen kinase 110
Family: NKF1 family
Genes: human SBK3; mouse Sbk3